# Cytochrome c oxidase subunit 1 (UniProt Q862S6, BMDBP00013)

Organism: Bos taurus
Type: enzyme
General function: Energy production and conversion

## Associated metabolites
Copper; Heme